# WIPI1, WD repeat domain, phosphoinositide interacting 1 (Homo sapiens)

Lipid-related gene in the LIPID MAPS Proteome Database (LMP006158). Gene ID 55062. UniProt Q5MNZ9.

Synonyms: ATG18; ATG18A; WIPI49
Alternate names: WD repeat domain phosphoinositide-interacting protein 1; WIPI 49 kDa; WIPI-1 alpha; atg18 protein homolog; WD40 repeat protein Interacting with phosphoInositides of 49kDa; WD40 repeat protein interacting with phosphoinositides of 49 kDa
Map Location: 17q24.2
Summary: WD40 repeat proteins are key components of many essential biologic functions. They regulate the assembly of multiprotein complexes by presenting a beta-propeller platform for simultaneous and reversible protein-protein interactions. Members of the WIPI subfamily of WD40 repeat proteins, such as WIPI1, have a 7-bladed propeller structure and contain a conserved motif for interaction with phospholipids (Proikas-Cezanne et al., 2004 [PubMed 15602573]).[supplied by OMIM, Mar 2008]
Function: Plays an important role in autophagy and in particular starvation- and calcium-mediated autophagy, as well as in mitophagy. Functions upstream of the ATG12-ATG5-ATG16L1 complex and LC3, and downstream of the ULK1 and PI3-kinase complexes. Involved in xenophagy of Staphylococcus aureus. Invading S.aureus cells become entrapped in autophagosome-like WIPI1 positive vesicles targeted for lysosomal degradation. Plays also a distinct role in controlling the transcription of melanogenic enzymes and melanosome maturation, a process that is distinct from starvation- induced autophagy. May also regulate the trafficking of proteins involved in the mannose-6-phosphate receptor (MPR) recycling pathway. {ECO
Similarity: Belongs to the WD repeat SVP1 family.
Similarity: Contains 3 WD repeats.
Subcellular Location: Golgi apparatus, trans-Golgi network. Endosome. Cytoplasmic vesicle, clathrin-coated vesicle. Preautophagosomal structure membrane; Peripheral membrane protein. Cytoplasm, cytoskeleton. Note=Trans elements of the Golgi and peripheral endosomes. Dynamically cycles through these compartments and is susceptible to conditions that modulate membrane flux. Enriched in clathrin-coated vesicles. Upon starvation-induced autophagy, accumulates at subcellular structures in the cytoplasm: enlarged vesicular and lasso-like structures, and large cup-shaped structures predominantly around the nucleus. Recruitment to autophagic membranes is controlled by MTMR14. Labile microtubules specifically recruit markers of autophagosome formation like WIPI1, whereas mature autophagosomes may bind to stable microtubules.
Subunit: Interacts with androgen receptor (AR) and the estrogen receptors ESR1 and ESR2. Binds PtdIns3P and to a lesser extent, PtdIns3,5P2 and PtdIns5P in vitro. Interaction with PtdIns3P is required for recruitment to membranes.
Tissue Specificity: Ubiquitously expressed. Highly expressed in skeletal muscle, heart, testis, pancreas and placenta. Highly expressed in G361, Sk-mel-28, Sk-mel-13, WM852 and WM451 cells. Up-regulated in a variety of tumor tissues.
Reactome pathways: IRE1alpha activates chaperones; Metabolism of proteins; Unfolded Protein Response (UPR); XBP1(S) activates chaperone genes
GO function: androgen receptor binding (IDA); estrogen receptor binding (IDA); phosphatidylinositol-3,5-bisphosphate binding (IDA); phosphatidylinositol-3-phosphate binding (IDA); receptor binding (IDA)
GO process: activation of signaling protein activity involved in unfolded protein response (TAS); autophagy (IEP); cellular protein metabolic process (TAS); endoplasmic reticulum unfolded protein response (TAS); vesicle targeting, trans-Golgi to endosome (IDA)
GO component: autophagic vacuole membrane (IDA); cytoplasm (IDA); cytoplasmic vesicle (IEA); cytoskeleton (IEA); endosome membrane (IDA); Golgi membrane (TAS); pre-autophagosomal structure (IDA); pre-autophagosomal structure membrane (IDA); trans-Golgi network (IDA)
Domains: WD40-repeat-containing domain; WD40/YVTN repeat-like-containing domain; WD40_repeat